dUTP diphosphatase
Rhea reaction RHEA:10248 (part 2 of 3)

Enzyme classification: EC 3.6.1.23, dUTP diphosphatase; EC 3.6.1.9, nucleotide diphosphatase
Equation: dUTP + H2O = dUMP + diphosphate + H(+)
Left side:
- dUTP [dUTP(4−)]: CHEBI:61555; formula C9H11N2O14P3, charge -4; SMILES O=c1ccn([C@H]2C[C@H](O)[C@@H](COP(=O)([O-])OP(=O)([O-])OP(=O)([O-])[O-])O2)c(=O)[nH]1
- H2O [water]: CHEBI:15377; formula H2O, charge 0; SMILES O
Right side:
- dUMP [dUMP(2−)]: CHEBI:246422; formula C9H11N2O8P, charge -2; SMILES O=c1ccn([C@H]2C[C@H](O)[C@@H](COP(=O)([O-])[O-])O2)c(=O)[nH]1
- diphosphate [diphosphate(3−)]: CHEBI:33019; formula HO7P2, charge -3; SMILES O=P([O-])([O-])OP(=O)([O-])O
- H(+) [hydron]: CHEBI:15378; formula H, charge 1; SMILES [H+]
Reaction SMILES (left to right): O=C1C=CN([C@H]2C[C@H](O)[C@@H](COP(=O)([O-])OP(=O)([O-])OP(=O)([O-])[O-])O2)C(=O)N1.[H]O[H]>>O=C1C=CN([C@H]2C[C@H](O)[C@@H](COP(=O)([O-])[O-])O2)C(=O)N1.O=P([O-])([O-])OP(=O)([O-])O.[H+]
Status: approved, chemically balanced.
Gene Ontology function: GO:0004170 dUTP diphosphatase activity
Cross-references: EcoCyc DUTP-PYROP-RXN; MetaCyc DUTP-PYROP-RXN; Reactome R-HSA-73666.6; KEGG R02100
Specific form of: a 2'-deoxyribonucleoside 5'-triphosphate + H2O = a 2'-deoxyribonucleoside 5'-phosphate + diphosphate + H(+) (RHEA:44644)

- Epstein-Barr virus (strain AG876) (HHV-4) (Human herpesvirus 4): DUT, Deoxyuridine 5'-triphosphate nucleotidohydrolase (Q07275; by sequence model)
- Epstein-Barr virus (strain B95-8) (HHV-4) (Human herpesvirus 4): DUT, Deoxyuridine 5'-triphosphate nucleotidohydrolase (P03195; by sequence model)
- Equine herpesvirus 1 (strain Ab4p) (EHV-1) (Equine abortion virus): DUT, Deoxyuridine 5'-triphosphate nucleotidohydrolase (P28892; by sequence model)
- Equine herpesvirus 2 (strain 86/87) (EHV-2): DUT, Deoxyuridine 5'-triphosphate nucleotidohydrolase (Q66656; by sequence model)
- Equine herpesvirus 4 (strain 1942) (EHV-4) (Equine rhinopneumonitis virus): DUT, Deoxyuridine 5'-triphosphate nucleotidohydrolase (Q00030; by sequence model)
- Eremothecium gossypii (strain ATCC 10895 / CBS 109.51 / FGSC 9923 / NRRL Y-1056) (Yeast) (Ashbya gossypii): DUT1, Deoxyuridine 5'-triphosphate nucleotidohydrolase (Q74ZF0; physiological direction left-to-right; by similarity)
- Erwinia tasmaniensis (strain DSM 17950 / CFBP 7177 / CIP 109463 / NCPPB 4357 / Et1/99): dut, Deoxyuridine 5'-triphosphate nucleotidohydrolase (B2VF80; by sequence model)
- Escherichia coli (strain 55989 / EAEC): dut, Deoxyuridine 5'-triphosphate nucleotidohydrolase (B7L763; by sequence model); nudI, Nucleoside triphosphatase NudI (B7LAR6; by sequence model)
- Escherichia coli (strain ATCC 8739 / DSM 1576 / NBRC 3972 / NCIMB 8545 / WDCM 00012 / Crooks): nudI, Nucleoside triphosphatase NudI (B1IXT6; by sequence model); dut, Deoxyuridine 5'-triphosphate nucleotidohydrolase (B1IYW0; by sequence model)
- Escherichia coli (strain K12 / DH10B): nudI, Nucleoside triphosphatase NudI (B1X8W4; by sequence model); dut, Deoxyuridine 5'-triphosphate nucleotidohydrolase (B1X974; by sequence model)
- Escherichia coli (strain K12 / MC4100 / BW2952): nudI, Nucleoside triphosphatase NudI (C4ZU93; by sequence model); dut, Deoxyuridine 5'-triphosphate nucleotidohydrolase (C4ZXN2; by sequence model)
- Escherichia coli (strain SE11): dut, Deoxyuridine 5'-triphosphate nucleotidohydrolase (B6I3L7; by sequence model); nudI, Nucleoside triphosphatase NudI (B6I7J4; by sequence model)
- Escherichia coli (strain SMS-3-5 / SECEC): dut, Deoxyuridine 5'-triphosphate nucleotidohydrolase (B1LK77; by sequence model); nudI, Nucleoside triphosphatase NudI (B1LLK5; by sequence model)
- Escherichia coli (strain UTI89 / UPEC): dut, Deoxyuridine 5'-triphosphate nucleotidohydrolase (Q1R4V2; by sequence model); nudI, Nucleoside triphosphatase NudI (Q1R9G4; by sequence model)
- Escherichia coli O127:H6 (strain E2348/69 / EPEC): nudI, Nucleoside triphosphatase NudI (B7UFR3; by sequence model); dut, Deoxyuridine 5'-triphosphate nucleotidohydrolase (B7UM46; by sequence model)
- Escherichia coli O139:H28 (strain E24377A / ETEC): nudI, Nucleoside triphosphatase NudI (A7ZP69; by sequence model); dut, Deoxyuridine 5'-triphosphate nucleotidohydrolase (A7ZTJ1; by sequence model)
- Escherichia coli O157:H7: dut, Deoxyuridine 5'-triphosphate nucleotidohydrolase (P64007; by sequence model); nudI, Nucleoside triphosphatase NudI (Q8XE00; by sequence model)
- Escherichia coli O157:H7 (strain EC4115 / EHEC): dut, Deoxyuridine 5'-triphosphate nucleotidohydrolase (B5YWD8; by sequence model)
- Escherichia coli O17:K52:H18 (strain UMN026 / ExPEC): nudI, Nucleoside triphosphatase NudI (B7N5L6; by sequence model); dut, Deoxyuridine 5'-triphosphate nucleotidohydrolase (B7NEU4; by sequence model)
- Escherichia coli O1:K1 / APEC: nudI, Nucleoside triphosphatase NudI (A1ADA3; by sequence model); dut, Deoxyuridine 5'-triphosphate nucleotidohydrolase (A1AHH1; by sequence model)
- Escherichia coli O45:K1 (strain S88 / ExPEC): dut, Deoxyuridine 5'-triphosphate nucleotidohydrolase (B7MFK1; by sequence model); nudI, Nucleoside triphosphatase NudI (B7MG18; by sequence model)
- Escherichia coli O6:H1 (strain CFT073 / ATCC 700928 / UPEC): dut, Deoxyuridine 5'-triphosphate nucleotidohydrolase (P64006; by sequence model); nudI, Nucleoside triphosphatase NudI (Q8FFM5; by sequence model)
- Escherichia coli O6:K15:H31 (strain 536 / UPEC): dut, Deoxyuridine 5'-triphosphate nucleotidohydrolase (Q0TBG9; by sequence model); nudI, Nucleoside triphosphatase NudI (Q0TFJ1; by sequence model)
- Escherichia coli O7:K1 (strain IAI39 / ExPEC): nudI, Nucleoside triphosphatase NudI (B7NN72; by sequence model); dut, Deoxyuridine 5'-triphosphate nucleotidohydrolase (B7NQ01; by sequence model)
- Escherichia coli O8 (strain IAI1): dut, Deoxyuridine 5'-triphosphate nucleotidohydrolase (B7M4C5; by sequence model); nudI, Nucleoside triphosphatase NudI (B7M5T3; by sequence model)
- Escherichia coli O81 (strain ED1a): nudI, Nucleoside triphosphatase NudI (B7MXT2; by sequence model); dut, Deoxyuridine 5'-triphosphate nucleotidohydrolase (B7N1U1; by sequence model)
- Escherichia coli O9:H4 (strain HS): nudI, Nucleoside triphosphatase NudI (A8A2B8; by sequence model); dut, Deoxyuridine 5'-triphosphate nucleotidohydrolase (A8A6A2; by sequence model)
- Escherichia fergusonii (strain ATCC 35469 / DSM 13698 / CCUG 18766 / IAM 14443 / JCM 21226 / LMG 7866 / NBRC 102419 / NCTC 12128 / CDC 0568-73): nudI, Nucleoside triphosphatase NudI (B7LM80; by sequence model); dut, Deoxyuridine 5'-triphosphate nucleotidohydrolase (B7LVK1; by sequence model)
- Feline immunodeficiency virus (isolate Petaluma) (FIV): pol, Pol polyprotein (P16088)
- Feline immunodeficiency virus (isolate TM2) (FIV): pol, Pol polyprotein (P31822)
- Feline immunodeficiency virus (strain San Diego) (FIV): pol, Pol polyprotein (P19028)
- Finegoldia magna (strain ATCC 29328 / DSM 20472 / WAL 2508) (Peptostreptococcus magnus): dut, Deoxyuridine 5'-triphosphate nucleotidohydrolase (B0S1D8; by sequence model)
- Flavobacterium johnsoniae (strain ATCC 17061 / DSM 2064 / JCM 8514 / BCRC 14874 / CCUG 350202 / NBRC 14942 / NCIMB 11054 / UW101) (Cytophaga johnsonae): dut, Deoxyuridine 5'-triphosphate nucleotidohydrolase (A5FL22; by sequence model)
- Fowl adenovirus A serotype 1 (strain CELO / Phelps) (FAdV-1) (Avian adenovirus gal1 (strain Phelps)): 1, Deoxyuridine 5'-triphosphate nucleotidohydrolase (Q89662)
- Fowlpox virus (strain NVSL) (FPV): DUT, Deoxyuridine 5'-triphosphate nucleotidohydrolase (Q9J5G5)
- Francisella philomiragia subsp. philomiragia (strain ATCC 25017 / CCUG 19701 / FSC 153 / O#319-036): dut, Deoxyuridine 5'-triphosphate nucleotidohydrolase (B0U0Z5; by sequence model)
- Francisella tularensis subsp. holarctica (strain FTNF002-00 / FTA): dut, Deoxyuridine 5'-triphosphate nucleotidohydrolase (A7N9S0; by sequence model)
- Francisella tularensis subsp. holarctica (strain LVS): dut, Deoxyuridine 5'-triphosphate nucleotidohydrolase (Q2A5H6; by sequence model)
- Francisella tularensis subsp. holarctica (strain OSU18): dut, Deoxyuridine 5'-triphosphate nucleotidohydrolase (Q0BNT3; by sequence model)
- Francisella tularensis subsp. mediasiatica (strain FSC147): dut, Deoxyuridine 5'-triphosphate nucleotidohydrolase (B2SDZ1; by sequence model)
- Francisella tularensis subsp. novicida (strain ATCC 15482 / CCUG 33449 / U112): dut, Deoxyuridine 5'-triphosphate nucleotidohydrolase (A0Q4H7; by sequence model)
- Francisella tularensis subsp. tularensis (strain FSC 198): dut, Deoxyuridine 5'-triphosphate nucleotidohydrolase (Q14JC6; by sequence model)
- Francisella tularensis subsp. tularensis (strain SCHU S4 / Schu 4): dut, Deoxyuridine 5'-triphosphate nucleotidohydrolase (Q5NHX4; by sequence model)
- Francisella tularensis subsp. tularensis (strain WY96-3418): dut, Deoxyuridine 5'-triphosphate nucleotidohydrolase (A4IZU0; by sequence model)
- Frog virus 3 (isolate Goorha) (FV-3): FV3-063R, Putative deoxyuridine 5'-triphosphate nucleotidohydrolase (Q6GZR2)
- Fusobacterium nucleatum subsp. nucleatum (strain ATCC 25586 / DSM 15643 / BCRC 10681 / CIP 101130 / JCM 8532 / KCTC 2640 / LMG 13131 / VPI 4355): dut, Deoxyuridine 5'-triphosphate nucleotidohydrolase (Q8RER7; by sequence model)
- Gallid herpesvirus 2 (strain Chicken/Md5/ATCC VR-987) (GaHV-2) (Marek's disease herpesvirus type 1): DUT, Deoxyuridine 5'-triphosphate nucleotidohydrolase (Q9E6M6; by sequence model)
- Gamma-proteobacterium EBAC31A08: dut, Deoxyuridine 5'-triphosphate nucleotidohydrolase (Q9F7S4; by sequence model)
- Geobacter metallireducens (strain ATCC 53774 / DSM 7210 / GS-15): dut, Deoxyuridine 5'-triphosphate nucleotidohydrolase (Q39V99; by sequence model)
- Geobacter sp. (strain M21): dut, Deoxyuridine 5'-triphosphate nucleotidohydrolase (C6E2P3; by sequence model)
- Geobacter sulfurreducens (strain ATCC 51573 / DSM 12127 / PCA): dut, Deoxyuridine 5'-triphosphate nucleotidohydrolase (P61908; by sequence model)
- Geotalea daltonii (strain DSM 22248 / JCM 15807 / FRC-32) (Geobacter daltonii): dut, Deoxyuridine 5'-triphosphate nucleotidohydrolase (B9M1G7; by sequence model)
- Glaesserella parasuis serovar 5 (strain SH0165) (Haemophilus parasuis): dut, Deoxyuridine 5'-triphosphate nucleotidohydrolase (B8F854; by sequence model)
- Gloeobacter violaceus (strain ATCC 29082 / PCC 7421): dut, Deoxyuridine 5'-triphosphate nucleotidohydrolase (Q7NKL2; by sequence model)
- Gloeothece citriformis (strain PCC 7424) (Cyanothece sp. (strain PCC 7424)): dut, Deoxyuridine 5'-triphosphate nucleotidohydrolase (B7KFZ3; by sequence model)
- Gluconobacter oxydans (strain 621H) (Gluconobacter suboxydans): dut, Deoxyuridine 5'-triphosphate nucleotidohydrolase (Q5FN20; by sequence model)
- Haemophilus ducreyi (strain 35000HP / ATCC 700724): dut, Deoxyuridine 5'-triphosphate nucleotidohydrolase (Q7VN49; by sequence model)
- Haemophilus influenzae (strain 86-028NP): dut, Deoxyuridine 5'-triphosphate nucleotidohydrolase (Q4QLV3; by sequence model)
- Haemophilus influenzae (strain ATCC 51907 / DSM 11121 / KW20 / Rd): dut, Deoxyuridine 5'-triphosphate nucleotidohydrolase (P43792; by sequence model)
- Haemophilus influenzae (strain PittEE): dut, Deoxyuridine 5'-triphosphate nucleotidohydrolase (A5UDB4; by sequence model)
- Haemophilus influenzae (strain PittGG): dut, Deoxyuridine 5'-triphosphate nucleotidohydrolase (A5UI95; by sequence model)
- Hahella chejuensis (strain KCTC 2396): dut, Deoxyuridine 5'-triphosphate nucleotidohydrolase (Q2SN67; by sequence model)
- Halobacterium salinarum (strain ATCC 29341 / DSM 671 / R1): dut, Probable deoxyuridine 5'-triphosphate nucleotidohydrolase (B0R858; by sequence model)
- Halobacterium salinarum (strain ATCC 700922 / JCM 11081 / NRC-1) (Halobacterium halobium): dut, Probable deoxyuridine 5'-triphosphate nucleotidohydrolase (Q9HMF3; by sequence model)
- Halorhodospira halophila (strain DSM 244 / SL1) (Ectothiorhodospira halophila (strain DSM 244 / SL1)): dut, Deoxyuridine 5'-triphosphate nucleotidohydrolase (A1WZE9; by sequence model)
- Hamiltonella defensa subsp. Acyrthosiphon pisum (strain 5AT): dut, Deoxyuridine 5'-triphosphate nucleotidohydrolase (C4K8Y6; by sequence model)
- Helicobacter acinonychis (strain Sheeba): dut, Deoxyuridine 5'-triphosphate nucleotidohydrolase (Q17WJ4; by sequence model)
- Helicobacter hepaticus (strain ATCC 51449 / 3B1): dut, Deoxyuridine 5'-triphosphate nucleotidohydrolase (Q7VJU0; by sequence model)
- Helicobacter pylori (strain ATCC 700392 / 26695) (Campylobacter pylori): dut, Deoxyuridine 5'-triphosphate nucleotidohydrolase (O25536; by sequence model)
- Helicobacter pylori (strain HPAG1): dut, Deoxyuridine 5'-triphosphate nucleotidohydrolase (Q1CT07; by sequence model)
- Helicobacter pylori (strain J99 / ATCC 700824) (Campylobacter pylori J99): dut, Deoxyuridine 5'-triphosphate nucleotidohydrolase (Q9ZKY3; by sequence model)
- Helicobacter pylori (strain P12): dut, Deoxyuridine 5'-triphosphate nucleotidohydrolase (B6JM89; by sequence model)
- Helicobacter pylori (strain Shi470): dut, Deoxyuridine 5'-triphosphate nucleotidohydrolase (B2USW5; by sequence model)
- Heliobacterium modesticaldum (strain ATCC 51547 / Ice1): dut, Deoxyuridine 5'-triphosphate nucleotidohydrolase (B0TAH2; by sequence model)
- Herminiimonas arsenicoxydans: dut, Deoxyuridine 5'-triphosphate nucleotidohydrolase (A4G3E3; by sequence model)
- Histophilus somni (strain 129Pt) (Haemophilus somnus): dut, Deoxyuridine 5'-triphosphate nucleotidohydrolase (Q0I0Y1; by sequence model)
- Histophilus somni (strain 2336) (Haemophilus somnus): dut, Deoxyuridine 5'-triphosphate nucleotidohydrolase (B0UUW5; by sequence model)
- Human adenovirus D serotype 9 (HAdV-9) (Human adenovirus 9): E4, E4-ORF1 (P89079)
- Human cytomegalovirus (strain AD169) (HHV-5) (Human herpesvirus 5): DUT, Deoxyuridine 5'-triphosphate nucleotidohydrolase (P16824; by sequence model)
- Human cytomegalovirus (strain Merlin) (HHV-5) (Human herpesvirus 5): DUT, Deoxyuridine 5'-triphosphate nucleotidohydrolase (Q6SW70; by sequence model)
- Human herpesvirus 1 (strain 17) (HHV-1) (Human herpes simplex virus 1): DUT, Deoxyuridine 5'-triphosphate nucleotidohydrolase (P10234; by sequence model)
- Human herpesvirus 2 (strain HG52) (HHV-2) (Human herpes simplex virus 2): DUT, Deoxyuridine 5'-triphosphate nucleotidohydrolase (P89469; by sequence model)
- Human herpesvirus 4 (strain GD1) (HHV-4): DUT, Deoxyuridine 5'-triphosphate nucleotidohydrolase (Q3KST7; by sequence model)
- Human herpesvirus 6A (strain GS) (HHV-6 variant A) (Human B lymphotropic virus): DUT, Deoxyuridine 5'-triphosphate nucleotidohydrolase (P30007; by sequence model)
- Human herpesvirus 6A (strain Uganda-1102) (HHV-6 variant A) (Human B lymphotropic virus): DUT, Deoxyuridine 5'-triphosphate nucleotidohydrolase (Q06095; by sequence model)
- Human herpesvirus 6B (strain Z29) (HHV-6 variant B) (Human B lymphotropic virus): DUT, Deoxyuridine 5'-triphosphate nucleotidohydrolase (P52541; by sequence model)
- Human herpesvirus 7 (strain JI) (HHV-7) (Human T lymphotropic virus): DUT, Deoxyuridine 5'-triphosphate nucleotidohydrolase (P52341; by sequence model)
- Human herpesvirus 8 type P (isolate GK18) (HHV-8) (Kaposi's sarcoma-associated herpesvirus): DUT, Deoxyuridine 5'-triphosphate nucleotidohydrolase (Q2HR78; by sequence model)
- Hydrogenobaculum sp. (strain Y04AAS1): dut, Deoxyuridine 5'-triphosphate nucleotidohydrolase (B4U6R8; by sequence model)
- Hydrogenovibrio crunogenus (strain DSM 25203 / XCL-2) (Thiomicrospira crunogena): dut, Deoxyuridine 5'-triphosphate nucleotidohydrolase (Q31EC7; by sequence model)
- Ictalurid herpesvirus 1 (strain Auburn) (IcHV-1) (Channel catfish herpesvirus): 49, Deoxyuridine 5'-triphosphate nucleotidohydrolase (P28893)
- Idiomarina loihiensis (strain ATCC BAA-735 / DSM 15497 / L2-TR): dut, Deoxyuridine 5'-triphosphate nucleotidohydrolase (Q5QZB6; by sequence model)
- Invertebrate iridescent virus 6 (IIV-6) (Chilo iridescent virus): IIV6-438L, Probable deoxyuridine 5'-triphosphate nucleotidohydrolase (Q91F87)
- Janthinobacterium sp. (strain Marseille) (Minibacterium massiliensis): dut, Deoxyuridine 5'-triphosphate nucleotidohydrolase (A6SW68; by sequence model)
- Klebsiella pneumoniae subsp. pneumoniae (strain ATCC 700721 / MGH 78578): nudI, Nucleoside triphosphatase NudI (A6TBV3; by sequence model); dut, Deoxyuridine 5'-triphosphate nucleotidohydrolase (A6TFN1; by sequence model)
- Klebsiella variicola (strain 342) (Klebsiella pneumoniae): nudI, Nucleoside triphosphatase NudI (B5XNX5; by sequence model); dut, Deoxyuridine 5'-triphosphate nucleotidohydrolase (B5XTG3; by sequence model)
- Kluyveromyces lactis (strain ATCC 8585 / CBS 2359 / DSM 70799 / NBRC 1267 / NRRL Y-1140 / WM37) (Yeast) (Candida sphaerica): DUT1, Deoxyuridine 5'-triphosphate nucleotidohydrolase (Q6CQN7; physiological direction left-to-right; by similarity)
- Lactococcus lactis subsp. lactis (strain IL1403) (Streptococcus lactis): dut, Deoxyuridine 5'-triphosphate nucleotidohydrolase (Q9CJ30)
- Laribacter hongkongensis (strain HLHK9): dut, Deoxyuridine 5'-triphosphate nucleotidohydrolase (C1D8V4; by sequence model)
- Legionella pneumophila (strain Corby): dut, Deoxyuridine 5'-triphosphate nucleotidohydrolase (A5IEX1; by sequence model)
- Legionella pneumophila (strain Lens): dut, Deoxyuridine 5'-triphosphate nucleotidohydrolase (Q5WTW6; by sequence model)
- Legionella pneumophila (strain Paris): dut, Deoxyuridine 5'-triphosphate nucleotidohydrolase (Q5X242; by sequence model)
- Legionella pneumophila subsp. pneumophila (strain Philadelphia 1 / ATCC 33152 / DSM 7513): dut, Deoxyuridine 5'-triphosphate nucleotidohydrolase (Q5ZSN0; by sequence model)
- Leifsonia xyli subsp. xyli (strain CTCB07): dut, Deoxyuridine 5'-triphosphate nucleotidohydrolase (Q6AFE0; by sequence model)
- Leptospira borgpetersenii serovar Hardjo-bovis (strain JB197): dut, Deoxyuridine 5'-triphosphate nucleotidohydrolase (Q04QV4; by sequence model)
- Leptospira borgpetersenii serovar Hardjo-bovis (strain L550): dut, Deoxyuridine 5'-triphosphate nucleotidohydrolase (Q04Z61; by sequence model)
- Leptospira interrogans serogroup Icterohaemorrhagiae serovar Lai (strain 56601): dut, Deoxyuridine 5'-triphosphate nucleotidohydrolase (Q8F729; by sequence model)
- Leptospira interrogans serogroup Icterohaemorrhagiae serovar copenhageni (strain Fiocruz L1-130): dut, Deoxyuridine 5'-triphosphate nucleotidohydrolase (P61909; by sequence model)
- Leptothrix cholodnii (strain ATCC 51168 / LMG 8142 / SP-6) (Leptothrix discophora (strain SP-6)): dut, Deoxyuridine 5'-triphosphate nucleotidohydrolase (B1Y839; by sequence model)
- Maedi visna virus (strain 1514 / clone LV1-1KS1) (MVV) (Visna lentivirus): pol, Gag-Pol polyprotein (P23426)
- Maedi visna virus (strain 1514 / clone LV1-1KS2) (MVV) (Visna lentivirus): pol, Gag-Pol polyprotein (P23427)
- Maedi visna virus (strain 1514) (MVV) (Visna lentivirus): pol, Gag-Pol polyprotein (P03370)
- Maedi visna virus (strain KV1772) (MVV) (Visna lentivirus): pol, Gag-Pol polyprotein (P35956)
- Mannheimia succiniciproducens (strain KCTC 0769BP / MBEL55E): dut, Deoxyuridine 5'-triphosphate nucleotidohydrolase (Q65R66; by sequence model)
- Maricaulis maris (strain MCS10) (Caulobacter maris): dut, Deoxyuridine 5'-triphosphate nucleotidohydrolase (Q0AK44; by sequence model)
- Mesorhizobium japonicum (strain LMG 29417 / CECT 9101 / MAFF 303099) (Mesorhizobium loti (strain MAFF 303099)): dut, Deoxyuridine 5'-triphosphate nucleotidohydrolase (Q98C10; by sequence model)
- Methanococcoides burtonii (strain DSM 6242 / NBRC 107633 / OCM 468 / ACE-M): dut, Probable deoxyuridine 5'-triphosphate nucleotidohydrolase (Q12XH1; by sequence model)
- Methanopyrus kandleri (strain AV19 / DSM 6324 / JCM 9639 / NBRC 100938): dut, Probable deoxyuridine 5'-triphosphate nucleotidohydrolase (Q8TV34; by sequence model)
- Methanosarcina acetivorans (strain ATCC 35395 / DSM 2834 / JCM 12185 / C2A): dut, Probable deoxyuridine 5'-triphosphate nucleotidohydrolase (Q8TGX9; by sequence model)
- Methanosarcina barkeri (strain Fusaro / DSM 804): dut, Probable deoxyuridine 5'-triphosphate nucleotidohydrolase (Q46EG2; by sequence model)
- Methanosarcina mazei (strain ATCC BAA-159 / DSM 3647 / Goe1 / Go1 / JCM 11833 / OCM 88) (Methanosarcina frisia): dut, Probable deoxyuridine 5'-triphosphate nucleotidohydrolase (Q8PWG1; by sequence model)
- Methanothermobacter thermautotrophicus (strain ATCC 29096 / DSM 1053 / JCM 10044 / NBRC 100330 / Delta H) (Methanobacterium thermoautotrophicum): dut, Probable deoxyuridine 5'-triphosphate nucleotidohydrolase (O27642; by sequence model)
- Methylibium petroleiphilum (strain ATCC BAA-1232 / LMG 22953 / PM1): dut, Deoxyuridine 5'-triphosphate nucleotidohydrolase (A2SIY4; by sequence model)
- Methylobacillus flagellatus (strain ATCC 51484 / DSM 6875 / VKM B-1610 / KT): dut, Deoxyuridine 5'-triphosphate nucleotidohydrolase (Q1H4K3; by sequence model)
- Methylocella silvestris (strain DSM 15510 / CIP 108128 / LMG 27833 / NCIMB 13906 / BL2): dut, Deoxyuridine 5'-triphosphate nucleotidohydrolase (B8ET39; by sequence model)
- Methylococcus capsulatus (strain ATCC 33009 / NCIMB 11132 / Bath): dut, Deoxyuridine 5'-triphosphate nucleotidohydrolase (Q603M1; by sequence model)
- Monkeypox virus (MPXV): OPG046, Deoxyuridine 5'-triphosphate nucleotidohydrolase (A0A7H0DN19; physiological direction left-to-right; by similarity)
- Mouse mammary tumor virus (strain BR6) (MMTV): gag-pro-pol, Gag-Pro-Pol polyprotein (P03365; by similarity); gag-pro, Gag-Pro polyprotein (P10271; by similarity)
- Murid herpesvirus 1 (strain Smith) (MuHV-1) (Mouse cytomegalovirus): DUT, Deoxyuridine 5'-triphosphate nucleotidohydrolase (Q69151; by sequence model)
- Mus musculus (Mouse): Dut, Deoxyuridine 5'-triphosphate nucleotidohydrolase (Q9CQ43; by similarity)
- Mycobacterium avium (strain 104): dut, Deoxyuridine 5'-triphosphate nucleotidohydrolase (A0QIM8; by sequence model)
- Mycobacterium bovis (strain ATCC BAA-935 / AF2122/97): dut, Deoxyuridine 5'-triphosphate nucleotidohydrolase (P0A553; by sequence model)
- Mycobacterium bovis (strain BCG / Pasteur 1173P2): dut, Deoxyuridine 5'-triphosphate nucleotidohydrolase (A1KM35; by sequence model)
- Mycobacterium bovis (strain BCG / Tokyo 172 / ATCC 35737 / TMC 1019): dut, Deoxyuridine 5'-triphosphate nucleotidohydrolase (C1AFF6; by sequence model)
- Mycobacterium leprae (strain Br4923): dut, Deoxyuridine 5'-triphosphate nucleotidohydrolase (B8ZQW4; by sequence model)
- Mycobacterium leprae (strain TN): dut, Deoxyuridine 5'-triphosphate nucleotidohydrolase (Q49992; by sequence model)
- Mycobacterium marinum (strain ATCC BAA-535 / M): dut, Deoxyuridine 5'-triphosphate nucleotidohydrolase (B2HM03; by sequence model)
- Mycobacterium sp. (strain JLS): dut, Deoxyuridine 5'-triphosphate nucleotidohydrolase (A3PYI9; by sequence model)
- Mycobacterium sp. (strain KMS): dut, Deoxyuridine 5'-triphosphate nucleotidohydrolase (A1UF27; by sequence model)
- Mycobacterium tuberculosis (strain ATCC 25177 / H37Ra): dut, Deoxyuridine 5'-triphosphate nucleotidohydrolase (A5U649; by sequence model)
- Mycobacterium tuberculosis (strain ATCC 25618 / H37Rv): dut, Deoxyuridine 5'-triphosphate nucleotidohydrolase (P9WNS5; curator inference; PMID:15276840)
- Mycobacterium tuberculosis (strain CDC 1551 / Oshkosh): dut, Deoxyuridine 5'-triphosphate nucleotidohydrolase (P9WNS4)
- Mycobacterium ulcerans (strain Agy99): dut, Deoxyuridine 5'-triphosphate nucleotidohydrolase (A0PT52; by sequence model)
- Mycolicibacterium gilvum (strain PYR-GCK) (Mycobacterium gilvum (strain PYR-GCK)): dut, Deoxyuridine 5'-triphosphate nucleotidohydrolase (A4TCR4; by sequence model)
- Mycolicibacterium paratuberculosis (strain ATCC BAA-968 / K-10) (Mycobacterium paratuberculosis): dut, Deoxyuridine 5'-triphosphate nucleotidohydrolase (P61910; by sequence model)
- Mycolicibacterium smegmatis (strain ATCC 700084 / mc(2)155) (Mycobacterium smegmatis): dut, Deoxyuridine 5'-triphosphate nucleotidohydrolase (A0QW08; by sequence model)
- Mycolicibacterium vanbaalenii (strain DSM 7251 / JCM 13017 / BCRC 16820 / KCTC 9966 / NRRL B-24157 / PYR-1) (Mycobacterium vanbaalenii): dut, Deoxyuridine 5'-triphosphate nucleotidohydrolase (A1T7Y0; by sequence model)
- Nautilia profundicola (strain ATCC BAA-1463 / DSM 18972 / AmH): dut, Deoxyuridine 5'-triphosphate nucleotidohydrolase (B9L823; by sequence model)
- Neisseria gonorrhoeae (strain ATCC 700825 / FA 1090): dut, Deoxyuridine 5'-triphosphate nucleotidohydrolase (Q5F9E0; by sequence model)
- Neisseria gonorrhoeae (strain NCCP11945): dut, Deoxyuridine 5'-triphosphate nucleotidohydrolase (B4RKH1; by sequence model)
- Neisseria meningitidis serogroup A / serotype 4A (strain DSM 15465 / Z2491): dut, Deoxyuridine 5'-triphosphate nucleotidohydrolase (Q9JUW1; by sequence model)
- Neisseria meningitidis serogroup B (strain ATCC BAA-335 / MC58): dut, Deoxyuridine 5'-triphosphate nucleotidohydrolase (Q9JZU7; by sequence model)
- Neisseria meningitidis serogroup C (strain 053442): dut, Deoxyuridine 5'-triphosphate nucleotidohydrolase (A9M439; by sequence model)
- Neurospora crassa (strain ATCC 24698 / 74-OR23-1A / CBS 708.71 / DSM 1257 / FGSC 987): dut-1, Deoxyuridine 5'-triphosphate nucleotidohydrolase (Q6MVL2)
- Nitrobacter hamburgensis (strain DSM 10229 / NCIMB 13809 / X14): dut, Deoxyuridine 5'-triphosphate nucleotidohydrolase (Q1QS44; by sequence model)
- Nitrobacter winogradskyi (strain ATCC 25391 / DSM 10237 / CIP 104748 / NCIMB 11846 / Nb-255): dut, Deoxyuridine 5'-triphosphate nucleotidohydrolase (Q3SWM9; by sequence model)
- Nitrosococcus oceani (strain ATCC 19707 / BCRC 17464 / JCM 30415 / NCIMB 11848 / C-107): dut, Deoxyuridine 5'-triphosphate nucleotidohydrolase (Q3J6W1; by sequence model)
- Nitrosomonas europaea (strain ATCC 19718 / CIP 103999 / KCTC 2705 / NBRC 14298): dut, Deoxyuridine 5'-triphosphate nucleotidohydrolase (Q82UM1; by sequence model)
- Nitrosomonas eutropha (strain DSM 101675 / C91 / Nm57): dut, Deoxyuridine 5'-triphosphate nucleotidohydrolase (Q0AHX8; by sequence model)
- Nitrosospira multiformis (strain ATCC 25196 / NCIMB 11849 / C 71): dut, Deoxyuridine 5'-triphosphate nucleotidohydrolase (Q2Y742; by sequence model)
- Nocardia farcinica (strain IFM 10152): dut, Deoxyuridine 5'-triphosphate nucleotidohydrolase (Q5YT90; by sequence model)
- Orf virus (strain NZ2) (OV NZ-2): DUT, Deoxyuridine 5'-triphosphate nucleotidohydrolase (P14597)
- Orientia tsutsugamushi (strain Boryong) (Rickettsia tsutsugamushi): dut, Deoxyuridine 5'-triphosphate nucleotidohydrolase (A5CD09; by sequence model)
- Orientia tsutsugamushi (strain Ikeda) (Rickettsia tsutsugamushi): dut, Deoxyuridine 5'-triphosphate nucleotidohydrolase (B3CSS7; by sequence model)
- Oryza sativa subsp. japonica (Rice): DUT, Deoxyuridine 5'-triphosphate nucleotidohydrolase (Q10FF9)
- Ovine maedi visna related virus (strain South Africa) (SA-OMVV) (Ovine lentivirus): pol, Pol polyprotein (P16901)
- Paraburkholderia phymatum (strain DSM 17167 / CIP 108236 / LMG 21445 / STM815) (Burkholderia phymatum): dut, Deoxyuridine 5'-triphosphate nucleotidohydrolase (B2JDY5; by sequence model)
- Paraburkholderia phytofirmans (strain DSM 17436 / LMG 22146 / PsJN) (Burkholderia phytofirmans): dut, Deoxyuridine 5'-triphosphate nucleotidohydrolase (B2T6J1; by sequence model)
- Paraburkholderia xenovorans (strain LB400): dut, Deoxyuridine 5'-triphosphate nucleotidohydrolase (Q13UV8; by sequence model)
